Hypothesized signaling in distal convoluted tubule (DCT) cells in normokalemia versus hypokalemia
WNK bodies cluster WNK4 and SPAK/OSR1 to promote NCC activation in hypokalemia. Martin N. Thomson, et al. Am J Physiol Renal Physiol. 2020 Jan 1;318(1):F216-F228. PMC6985824, F9

Hypothesized signaling in distal convoluted tubule (DCT) cells in normokalemia versus hypokalemia. A: in normokalemia, K+ efflux via the basolateral Kir4.1 channel and subsequent Cl− efflux via the basolateral Cl−channel Kb (ClCKB channel) are low, with no lysine (WNK)4 therefore inhibited by high intracellular Cl− concentration ([Cl−]i). Consequently, Ste20-related proline-alanine-rich kinase (SPAK) and Na+-Cl− cotransporter (NCC) activation are impeded. B: in hypokalemia, K+ and Cl− efflux are increased, and kidney-specific (KS-)WNK1 forms WNK bodies (yellow circle). WNK4 and SPAK are subsequently recruited to WNK bodies, in which WNK4 and KS-WNK1 form dimers, enabling WNK4 autophosphorylation by relieving inhibition of WNK4 by Cl−. WNK4 then activates SPAK by phosphorylation (p), thereby enabling trafficking of SPAK to the apical membrane to activate NCC. In parallel, basolateral Cl− efflux disinhibits free cytoplasmic WNK4 not bound to KS-WNK1, providing an alternative pathway to NCC activation. Oxidative stress-responsive kinase-1 (OSR1) may take the place of SPAK. [K+]e, extracellular K+ concentration.
